# NPPB
Organism: Homo sapiens
Identifier: P16860
Protein name: Natriuretic peptides B

Regulation collected from pathway and interaction resources:
1. NPR1 (Atrial natriuretic peptide receptor 1) acts on NPPB [BioGRID, CellCall, HINT, HPRD, PhosphoPoint; PMID 15709752, 1309330, 1660465, 7901875]
2. Signalling regulators without a cited paper, each activates NPPB: ATF2 [Wang]
3. GATA4 (Transcription factor GATA-4) induces transcription of NPPB [ExTRI, NTNU.Curated, TRRUST, DoRothEA confidence D; PMID 11279028, 11862325, 15464586]
4. REST (RE1-silencing transcription factor) represses transcription of NPPB [ENCODE-proximal, ExTRI, GEREDB, HOCOMOCO, JASPAR, NTNU.Curated, ReMap, DoRothEA confidence C; PMID 17011572, 17371849, 21199191]
5. HIF1A (Hypoxia-inducible factor 1-alpha) induces transcription of NPPB [ExTRI, TFe, DoRothEA confidence A; PMID 16507742, 17822384]
6. SHOX (Short stature homeobox protein) induces transcription of NPPB [ExTRI, SIGNOR, TRRUST, DoRothEA confidence D; PMID 17881654, 24421874]
7. YY1 (Transcriptional repressor protein YY1) induces transcription of NPPB [ExTRI, GEREDB, NTNU.Curated; PMID 11279028, 19139378]
8. NFKB1 complex induces transcription of NPPB [ExTRI, SIGNOR, TRRUST; PMID 15837525]
9. NFKB1 (Nuclear factor NF-kappa-B p105 subunit) induces transcription of NPPB [HOCOMOCO, SIGNOR, TRRUST, DoRothEA confidence C; PMID 15837525]
10. NFKB1+NFKB2 complex induces transcription of NPPB [ExTRI, SIGNOR, TRRUST; PMID 15837525]
11. NFKB1+REL complex induces transcription of NPPB [ExTRI, SIGNOR, TRRUST; PMID 15837525]
12. NFKB1+RELA complex induces transcription of NPPB [ExTRI, SIGNOR, TRRUST; PMID 15837525]
13. NFKB1+RELB complex induces transcription of NPPB [ExTRI, SIGNOR, TRRUST; PMID 15837525]
14. NFKB2 complex induces transcription of NPPB [ExTRI, SIGNOR, TRRUST; PMID 15837525]
15. NFKB2+REL complex induces transcription of NPPB [ExTRI, SIGNOR, TRRUST; PMID 15837525]
16. NFKB2+RELA complex induces transcription of NPPB [ExTRI, SIGNOR, TRRUST; PMID 15837525]
17. NFKB2+RELB complex induces transcription of NPPB [ExTRI, SIGNOR, TRRUST; PMID 15837525]
18. NKX2-5 (Homeobox protein Nkx-2.5) induces transcription of NPPB [ARACNe-GTEx, ExTRI, SIGNOR, TRRUST, DoRothEA confidence D; PMID 15837525]
19. REL complex induces transcription of NPPB [ExTRI, SIGNOR, TRRUST; PMID 15837525]
20. RELA complex induces transcription of NPPB [ExTRI, SIGNOR, TRRUST; PMID 15837525]
21. RELA (Transcription factor p65) induces transcription of NPPB [SIGNOR, TRRUST, DoRothEA confidence D; PMID 15837525]
22. RELA+RELB complex induces transcription of NPPB [ExTRI, SIGNOR, TRRUST; PMID 15837525]
23. RELB complex induces transcription of NPPB [ExTRI, SIGNOR, TRRUST; PMID 15837525]
24. REL+RELA complex induces transcription of NPPB [ExTRI, SIGNOR, TRRUST; PMID 15837525]
25. REL+RELB complex induces transcription of NPPB [ExTRI, SIGNOR, TRRUST; PMID 15837525]
26. SHOX2 (Short stature homeobox protein 2) induces transcription of NPPB [TRRUST, DoRothEA confidence D; PMID 24421874]
27. TEF (Thyrotroph embryonic factor) induces transcription of NPPB [SIGNOR, TRRUST, DoRothEA confidence D; PMID 15837525]
28. XBP1 (X-box-binding protein 1) induces transcription of NPPB [ExTRI, SIGNOR, TRRUST, DoRothEA confidence D; PMID 20170659]
29. Binding partners, no direction known: EWSR1 [HPRD, SPIKE; PMID 16189514, 16713569]; NFATC1 [KEGG]

Intercellular roles and location: ecm, extracellular, intracellular, ligand, secreted